RNF115 inhibition of TLR transport to cell surface (Human)
GO-CAM causal activity model. Organism: Homo sapiens.
Gene products: AKT1, GDI1, RAB13, RAB1A, RNF115, TLR4, YWHAE

Activities:
1. protein serine/threonine kinase activity, enabled by AKT1 [direct assay: PMID 10983986]
   input: RNF115 [PMID 35343654]
   occurs in: membrane [PMID 24529379]
   part of: excitatory postsynaptic potential [PMID 21711983]
   provides input for step 2 (YWHAE signaling adaptor activity) [direct assay: PMID 10983986]

2. signaling adaptor activity, enabled by YWHAE [direct assay: PMID 22607805]
   input: RNF115 [PMID 35343654]
   occurs in: endoplasmic reticulum [PMID 35343654]
   part of: protein localization to endoplasmic reticulum (part of negative regulation of toll-like receptor signaling pathway) [PMID 35343654]
   directly positively regulates (+) step 3 (RNF115 ubiquitin protein ligase activity) [direct assay: PMID 22607805]

3. ubiquitin protein ligase activity, enabled by RNF115 [direct assay: PMID 35343654]
   input: RAB1A [PMID 35343654]; RAB13 [PMID 35343654]
   occurs in: endoplasmic reticulum [PMID 35343654]
   part of: protein K11-linked ubiquitination (part of negative regulation of toll-like receptor signaling pathway) [PMID 35343654]
   removes input for (-) step 4 (GDI1 GDP-dissociation inhibitor activity) [direct assay: PMID 35343654]

4. GDP-dissociation inhibitor activity, enabled by GDI1 [direct assay: PMID 35343654]
   input: RAB1A [PMID 35343654]; RAB13 [PMID 35343654]
   occurs in: endoplasmic reticulum [PMID 35343654]
   part of: positive regulation of toll-like receptor signaling pathway [PMID 35343654]
   directly positively regulates (+) step 7 (RAB1A GTPase activity) [direct assay: PMID 35343654]; step 5 (RAB13 GTPase activity) [direct assay: PMID 35343654]

5. GTPase activity, enabled by RAB13 [direct assay: PMID 8294494]
   occurs in: Golgi apparatus [PMID 18779367]
   part of: Golgi to plasma membrane transport [PMID 35343654]
   directly positively regulates (+) step 6 (TLR4 signaling receptor activity) [direct assay: PMID 8294494]

6. signaling receptor activity, enabled by TLR4 [direct assay: PMID 15618008]
   occurs in: plasma membrane [PMID 12055629]
   part of: toll-like receptor 4 signaling pathway [PMID 10196138]

7. GTPase activity, enabled by RAB1A [direct assay: PMID 17684057]
   occurs in: endoplasmic reticulum [PMID 17684057]
   part of: endoplasmic reticulum to Golgi vesicle-mediated transport [PMID 17684057]